Isoquinoline alkaloid biosynthesis (KEGG pathway; reactions matched in BKMS-react)

1. S-adenosyl-L-methionine + 3'-hydroxy-N-methyl-(S)-coclaurine = S-adenosyl-L-homocysteine + (S)-reticuline
   enzyme: 3'-hydroxy-N-methyl-(S)-coclaurine 4'-O-methyltransferase (EC 2.1.1.116); (RS)-norcoclaurine 6-O-methyltransferase (EC 2.1.1.128)
   note: natural substrates
   ids: KEGG R03832; MetaCyc 2.1.1.116-RXN; BRENDA BR1437
2. S-adenosyl-L-methionine + (S)-scoulerine = S-adenosyl-L-homocysteine + (S)-tetrahydrocolumbamine
   enzyme: (S)-scoulerine 9-O-methyltransferase (EC 2.1.1.117)
   note: natural substrates
   ids: KEGG R03835; MetaCyc 2.1.1.117-RXN; SABIO-RK 3591; BRENDA BR1438
3. S-adenosyl-L-methionine + 10-hydroxydihydrosanguinarine = S-adenosyl-L-homocysteine + dihydrochelirubine
   enzyme: 10-hydroxydihydrosanguinarine 10-O-methyltransferase (EC 2.1.1.119)
   note: natural substrates
   ids: KEGG R04707; MetaCyc 2.1.1.119-RXN; BRENDA BR1440
4. S-adenosyl-L-methionine + 12-hydroxydihydrochelirubine = S-adenosyl-L-homocysteine + dihydromacarpine
   enzyme: 12-hydroxydihydrochelirubine 12-O-methyltransferase (EC 2.1.1.120)
   note: natural substrates
   ids: KEGG R04705; MetaCyc 2.1.1.120-RXN; BRENDA BR1442
5. S-adenosyl-L-methionine + (S)-coclaurine = S-adenosyl-L-homocysteine + (S)-N-methylcoclaurine
   enzyme: (RS)-1-benzyl-1,2,3,4-tetrahydroisoquinoline N-methyltransferase (EC 2.1.1.115); (S)-coclaurine-N-methyltransferase (EC 2.1.1.140)
   note: natural substrates
   ids: KEGG R04692; MetaCyc 2.1.1.140-RXN; BRENDA BR29467
6. S-adenosyl-L-methionine + columbamine = S-adenosyl-L-homocysteine + palmatine
   enzyme: columbamine O-methyltransferase (EC 2.1.1.118)
   note: natural substrates
   ids: KEGG R03721; MetaCyc 2.1.1.118-RXN; SABIO-RK 3482; BRENDA BR40576
7. S-adenosyl-L-methionine + palmatine + 2 NADPH + H+ = S-adenosyl-L-homocysteine + corydaline + 2 NADP+
   enzyme: corydaline synthase (EC 2.1.1.147)
   note: natural substrates
   ids: KEGG R07241; MetaCyc 2.1.1.147-RXN; BRENDA BR43878
8. S-adenosyl-L-methionine + norbelladine = S-adenosyl-L-homocysteine + 4'-O-methylnorbelladine
   enzyme: norbelladine O-methyltransferase (EC 2.1.1.336)
   note: natural substrates
   ids: KEGG R08437; MetaCyc RXN-18122; BRENDA BR51861
9. S-adenosyl-L-methionine + (S)-corytuberine = S-adenosyl-L-homocysteine + (S)-magnoflorine
   enzyme: reticuline N-methyltransferase (EC 2.1.1.337)
   note: coclaurine N-methyltransferase; natural substrates
   ids: KEGG R08791; MetaCyc RXN-9315; BRENDA BR51955,BS438442
10. S-adenosyl-L-methionine + (S)-norcoclaurine = S-adenosyl-L-homocysteine + (S)-coclaurine
   enzyme: (RS)-norcoclaurine 6-O-methyltransferase (EC 2.1.1.128)
   note: natural substrates
   ids: KEGG R05123; MetaCyc 2.1.1.128-RXN; BRENDA BS386680
11. S-adenosyl-L-methionine + (S)-tetrahydrocolumbamine = S-adenosyl-L-homocysteine + (S)-tetrahydropalmatine
   enzyme: tetrahydrocolumbamine 2-O-methyltransferase (EC 2.1.1.89); (S)-scoulerine 9-O-methyltransferase (EC 2.1.1.117)
   note: natural substrates
   ids: KEGG R04077; MetaCyc 2.1.1.89-RXN; SABIO-RK 3808; BRENDA BR43929,BS456368
12. S-Adenosyl-L-methionine + (S)-3'-hydroxy-coclaurine = S-Adenosyl-L-homocysteine + (S)-norreticuline
   enzyme: 3'-hydroxy-N-methyl-(S)-coclaurine 4'-O-methyltransferase (EC 2.1.1.116); 6-O-methylnorlaudanosoline 5'-O-methyltransferase (EC 2.1.1.121)
   note: natural substrates
   ids: KEGG R05212; MetaCyc 2.1.1.121-RXN; BRENDA BS6864
13. S-Adenosyl-L-methionine + (S)-Canadine <=> S-Adenosyl-L-homocysteine + (S)-N-Methylcanadine
   enzyme: (S)-tetrahydroprotoberberine N-methyltransferase (EC 2.1.1.122)
   note: natural substrates
   ids: KEGG R08789; MetaCyc RXN-13806
14. Norgalanthamine + S-Adenosyl-L-methionine <=> Galanthamine + S-Adenosyl-L-homocysteine
   enzyme:  (EC 2.1.1)
   note: natural substrates
   ids: KEGG R08441; MetaCyc RXN-18125
15. S-Adenosyl-L-methionine + (S)-Norlaudanosoline <=> S-Adenosyl-L-homocysteine + (S)-6-O-Methylnorlaudanosoline
   enzyme: (RS)-norcoclaurine 6-O-methyltransferase (EC 2.1.1.128)
   note: natural substrates
   ids: KEGG R05214; MetaCyc RXN-19907
16. S-Adenosyl-L-methionine + (R)-Norreticuline <=> S-Adenosyl-L-homocysteine + (R)-Reticuline
   enzyme:  (EC 2.1.1); (RS)-1-benzyl-1,2,3,4-tetrahydroisoquinoline N-methyltransferase (EC 2.1.1.115)
   note: natural substrates
   ids: KEGG R05216; MetaCyc RXN-19908
17. Stylopine + S-Adenosyl-L-methionine <=> (S)-cis-N-Methylstylopine + S-Adenosyl-L-homocysteine
   enzyme: (S)-tetrahydroprotoberberine N-methyltransferase (EC 2.1.1.122)
   note: natural substrates
   ids: KEGG R04691; MetaCyc RXN-8179
18. Isoandrocymbine + S-Adenosyl-L-methionine <=> O-Methylandrocymbine + S-Adenosyl-L-homocysteine
   enzyme:  (EC 2.1.1)
   note: natural substrates
   ids: KEGG R08449; MetaCyc RXN-9207
19. (S)-Reticuline + S-Adenosyl-L-methionine <=> Laudanine + S-Adenosyl-L-homocysteine
   enzyme: (R,S)-reticuline 7-O-methyltransferase (EC 2.1.1.291); no enzyme assigned
   note: natural substrates
   ids: KEGG R08787,R08788; SABIO-RK 12709,12710
20. S-Adenosyl-L-methionine + (S)-Norreticuline <=> S-Adenosyl-L-homocysteine + (S)-Reticuline
   enzyme: (RS)-1-benzyl-1,2,3,4-tetrahydroisoquinoline N-methyltransferase (EC 2.1.1.115)
   note: natural substrates
   ids: KEGG R05211
21. S-Adenosyl-L-methionine + (S)-6-O-Methylnorlaudanosoline <=> S-Adenosyl-L-homocysteine + (S)-Nororientaline
   enzyme: 6-O-methylnorlaudanosoline 5'-O-methyltransferase (EC 2.1.1.121)
   note: natural substrates
   ids: KEGG R05213
22. Anhalonidine + S-Adenosyl-L-methionine <=> Anhalonine + S-Adenosyl-L-homocysteine
   enzyme:  (EC 2.1.1)
   note: S-adenosyl-L-methionine:anhalonidine O-methyltransferase; natural substrates
   ids: KEGG R08446
23. Floramultine + S-Adenosyl-L-methionine <=> Kreysigine + S-Adenosyl-L-homocysteine
   enzyme:  (EC 2.1.1)
   note: natural substrates
   ids: KEGG R08455
24. S-Adenosyl-L-methionine + (S)-6-O-Methylnorlaudanosoline <=> S-Adenosyl-L-homocysteine + 3'-Hydroxy-N-methyl-(S)-coclaurine
   enzyme: (RS)-1-benzyl-1,2,3,4-tetrahydroisoquinoline N-methyltransferase (EC 2.1.1.115)
   note: natural substrates
   ids: KEGG R08794
25. acetyl-CoA + salutaridinol = CoA + 7-O-acetylsalutaridinol
   enzyme: Salutaridinol 7-O-acetyltransferase (EC 2.3.1.150)
   note: natural substrates
   ids: KEGG R04723; MetaCyc 2.3.1.150-RXN; BRENDA BR1626
26. Deacetylcolchicine + Acetyl-CoA <=> Colchicine + CoA
   enzyme:  (EC 2.3.1)
   note: natural substrates
   ids: KEGG R08453; MetaCyc RXN-9210
27. salutaridinol + NADP+ = salutaridine + NADPH + H+
   enzyme: salutaridine reductase (NADPH) (EC 1.1.1.248)
   note: natural substrates
   ids: KEGG R04697; MetaCyc 1.1.1.248-RXN; BRENDA BR917
28. deacetylisoipecoside + H2O = dopamine + secologanin
   enzyme: deacetylisoipecoside synthase (EC 4.3.3.3)
   note: natural substrates
   ids: KEGG R05750; MetaCyc 4.3.3.3-RXN; BRENDA BR26150
29. Deacetylisoipecoside <=> Demethylisoalangiside
   enzyme:  (EC SPONTANEOUS)
   note: spontaneous (following 4.3.3.3 or R05750); natural substrates
   ids: KEGG R05889
30. deacetylipecoside + H2O = dopamine + secologanin
   enzyme: deacetylipecoside synthase (EC 4.3.3.4)
   note: natural substrates
   ids: KEGG R05749; MetaCyc 4.3.3.4-RXN; BRENDA BR26151
31. Deacetylipecoside <=> Demethylalangiside
   enzyme:  (EC SPONTANEOUS)
   note: spontaneous (following 4.3.3.4 or R05749); natural substrates
   ids: KEGG R05887
32. L-tyrosine = tyramine + CO2
   enzyme: tyrosine decarboxylase (EC 4.1.1.25) [Arabidopsis thaliana TYRDC]; aromatic-L-amino-acid decarboxylase (EC 4.1.1.28) [Homo sapiens DDC; Mus musculus Ddc]
   note: natural substrates
   ids: KEGG R00736; MetaCyc TYROSINE-DECARBOXYLASE-RXN; SABIO-RK 1099; BRENDA BR286
33. L-tyrosine + 2-oxoglutarate = 4-hydroxyphenylpyruvate + L-glutamate
   enzyme: aspartate transaminase (EC 2.6.1.1) [Homo sapiens GOT1L1, GOT1, GOT2; Mus musculus Got1l1, Got1, Got2; Saccharomyces cerevisiae S288C AAT2, AAT1; Escherichia coli K-12 aspC; Arabidopsis thaliana ASP1, ASP2, ASP3, ASP4, ASP5, PAT; Bacillus subtilis subsp. subtilis str. 168 aspB, yhdR]; alanine transaminase (EC 2.6.1.2) [Homo sapiens GPT, GPT2; Mus musculus Gpt, Gpt2; Saccharomyces cerevisiae S288C ALT1; Escherichia coli K-12 alaA, alaC; Arabidopsis thaliana ALAAT1, ALAAT2, GGAT1, GGAT2]; diiodotyrosine transaminase (EC 2.6.1.24); tryptophan transaminase (EC 2.6.1.27) [Arabidopsis thaliana ISS1, TAA1, TAR1, TAR2]; 2-aminoadipate transaminase (EC 2.6.1.39) [Homo sapiens AADAT; Mus musculus Aadat; Saccharomyces cerevisiae S288C ARO8]; branched-chain-amino-acid transaminase (EC 2.6.1.42) [Homo sapiens BCAT1, BCAT2; Mus musculus Bcat1, Bcat2; Saccharomyces cerevisiae S288C BAT1, BAT2; Escherichia coli K-12 ilvE; Arabidopsis thaliana BCAT1, BCAT2, BCAT3, BCAT5, BCAT6; Bacillus subtilis subsp. subtilis str. 168 ilvE, ilvK]; dihydroxyphenylalanine transaminase (EC 2.6.1.49); tyrosine transaminase (EC 2.6.1.5) [Homo sapiens TAT; Mus musculus Tat; Arabidopsis thaliana ISS1, TAT]; aromatic-amino-acid transaminase (EC 2.6.1.57) [Saccharomyces cerevisiae S288C ARO8, ARO9; Escherichia coli K-12 tyrB]; kynurenine-oxoglutarate transaminase (EC 2.6.1.7) [Homo sapiens AADAT, GOT2, KYAT1, KYAT3; Mus musculus Aadat, Got2, Kyat1, Kyat3; Saccharomyces cerevisiae S288C ARO9, BNA3]; glutamate-prephenate aminotransferase (EC 2.6.1.79) [Arabidopsis thaliana PAT]; histidinol-phosphate transaminase (EC 2.6.1.9) [Saccharomyces cerevisiae S288C HIS5; Escherichia coli K-12 hisC; Arabidopsis thaliana HISN6A, HISN6B; Bacillus subtilis subsp. subtilis str. 168 hisC]
   note: natural substrates
   ids: KEGG R00734; MetaCyc TYROSINE-AMINOTRANSFERASE-RXN; SABIO-RK 1097; BRENDA BR47696
34. L-tyrosine + H2O2 = L-dopa + H2O
   enzyme: no enzyme assigned; catechol oxidase (EC 1.10.3.1); L-tyrosine peroxygenase (EC 1.11.2.6); tyrosinase (EC 1.14.18.1) [Homo sapiens TYR; Mus musculus Tyr]
   note: natural substrates
   ids: KEGG R00031,R00731; MetaCyc RXN-21208,RXN-5861; SABIO-RK 1094,622; BRENDA BR50166,BR53064
35. L-Tyrosine + Tetrahydrobiopterin + Oxygen <=> 3,4-Dihydroxy-L-phenylalanine + 4a-Hydroxytetrahydrobiopterin
   enzyme: tyrosine 3-monooxygenase (EC 1.14.16.2) [Homo sapiens TH; Mus musculus Th]
   note: natural substrates
   ids: KEGG R07212; SABIO-RK 7156; BRENDA BS377086
36. (S)-tetrahydroberberine + 2 O2 + H+ = berberine + 2 H2O2
   enzyme: tetrahydroberberine oxidase (EC 1.3.3.8)
   note: multi-step reaction; natural substrates, multi-step reaction
   ids: KEGG R02880; MetaCyc TETRAHYDROBERBERINE-OXIDASE-RXN; BRENDA BR36844
37. (R)-canadine + 2 NADP+ = berberine + 2 NADPH + H+
   enzyme: berberine reductase (EC 1.5.1.31)
   note: natural substrates
   ids: KEGG R07169; MetaCyc 1.5.1.31-RXN; BRENDA BR40534
38. thebaine + 2-oxoglutarate + O2 = neopinone + formaldehyde + succinate + CO2
   enzyme: thebaine 6-O-demethylase (EC 1.14.11.31)
   note: natural substrates
   ids: KEGG R05126; MetaCyc RXN-8147; SABIO-RK 16187; BRENDA BR49145
39. codeine + 2-oxoglutarate + O2 = morphine + formaldehyde + succinate + CO2
   enzyme: codeine 3-O-demethylase (EC 1.14.11.32)
   note: natural substrates
   ids: KEGG R09402; MetaCyc RXN-8152; SABIO-RK 16189; BRENDA BR49146
40. oripavine + 2-oxoglutarate + O2 = morphinone + formaldehyde + succinate + CO2
   enzyme: thebaine 6-O-demethylase (EC 1.14.11.31)
   note: natural substrates
   ids: KEGG R03698; MetaCyc RXN-8151; SABIO-RK 16188; BRENDA BS402808
41. thebaine + 2-oxoglutarate + O2 = oripavine + formaldehyde + succinate + CO2
   enzyme: codeine 3-O-demethylase (EC 1.14.11.32)
   note: natural substrates
   ids: KEGG R05127; MetaCyc RXN-8149; SABIO-RK 16190; BRENDA BS406754
42. codeine + NADP+ = codeinone + NADPH + H+
   enzyme: morphine 6-dehydrogenase (EC 1.1.1.218); codeinone reductase (NADPH) (EC 1.1.1.247)
   note: natural substrates
   ids: KEGG R05124; MetaCyc 1.1.1.247-RXN; SABIO-RK 4745; BRENDA BR916
43. salutaridinol 7-O-acetate = thebaine + acetate
   enzyme: thebaine synthase (EC 4.2.99.24)
   note: The reaction occurs spontaneously when the pH is between 8-9.; The reaction occurs spontaneously at pH 8-9 |CITS: [8537369]|. However, it requires |FRAME: EC-4.2.99.24|, at neutral pH |CITS: [29807982]|.; natural substrates
   ids: KEGG R04769; MetaCyc RXN-8144; BRENDA BR52702
44. 4-(2-aminoethyl)benzene-1,2-diol + 3,4-dihydroxyphenylacetaldehyde = (S)-norlaudanosoline + H2O
   enzyme: (S)-norcoclaurine synthase (EC 4.2.1.78); no enzyme assigned
   note: multi-step reaction; natural substrates, multi-step reaction
   ids: KEGG R04084; MetaCyc RXN-9980; BRENDA BS2112
45. L-Tyr + O2 + H2O = 3-(4-hydroxyphenyl)-2-oxopropionic acid + NH3 + H2O2
   enzyme: L-glutamate oxidase (EC 1.4.3.11); L-lysine oxidase (EC 1.4.3.14); L-amino-acid oxidase (EC 1.4.3.2) [Homo sapiens IL4I1; Mus musculus Il4i1; Bacillus subtilis subsp. subtilis str. 168 yobN]
   note: natural substrates
   ids: KEGG R00729; MetaCyc RXN-12487; SABIO-RK 1092; BRENDA BS258978
46. 2-(3,4-dihydroxyphenyl)-ethylamine + H2O + O2 = 3,4-dihydroxyphenylacetaldehyde + NH3 + H2O2
   enzyme:  (EC 1.4.3); primary-amine oxidase (EC 1.4.3.21) [Homo sapiens AOC2, AOC3, MAOA, MAOB; Mus musculus Aoc2, Aoc3, Maoa, Maob; Escherichia coli K-12 tynA; Arabidopsis thaliana At1g31672, AO1, CuAOalpha2, CuAOalpha3, CuAOgamma1, CuAOgamma2, CuAOzeta]; diamine oxidase (EC 1.4.3.22) [Homo sapiens AOC1; Mus musculus Aoc1]; monoamine oxidase (EC 1.4.3.4) [Homo sapiens MAOA, MAOB; Mus musculus Maoa, Maob]; aralkylamine dehydrogenase (azurin) (EC 1.4.9.2)
   note: natural substrates
   ids: KEGG R04300; MetaCyc RXN6666-4; SABIO-RK 4000; BRENDA BS259112
47. (S)-N-methylcanadine + [reduced NADPH-hemoprotein reductase] + O2 = allocryptopine + [oxidized NADPH-hemoprotein reductase] + H2O
   enzyme: methyltetrahydroprotoberberine 14-monooxygenase (EC 1.14.14.97)
   note: natural substrates, generic, protein
   ids: KEGG R03842; BRENDA BR29140
48. (S)-N-methylcoclaurine + [reduced NADPH-hemoprotein reductase] + O2 = (S)-3'-hydroxy-N-methylcoclaurine + [oxidized NADPH-hemoprotein reductase] + H2O
   enzyme: N-methylcoclaurine 3'-monooxygenase (EC 1.14.14.102)
   note: natural substrates, generic, protein
   ids: KEGG R05732; BRENDA BR29147
49. (S)-N-methylcoclaurine + (R)-N-methylcoclaurine + [reduced NADPH-hemoprotein reductase] + O2 = berbamunine + [oxidized NADPH-hemoprotein reductase] + 2 H2O
   enzyme: berbamunine synthase (EC 1.14.19.66)
   note: natural substrates, generic, protein
   ids: KEGG R04694; BRENDA BR36941
50. (S)-tetrahydrocolumbamine + [reduced NADPH-hemoprotein reductase] + O2 = (S)-canadine + [oxidized NADPH-hemoprotein reductase] + 2 H2O
   enzyme: (S)-stylopine synthase (EC 1.14.19.64); (S)-canadine synthase (EC 1.14.19.68); (S)-nandinine synthase (EC 1.14.19.73)
   note: natural substrates, generic, protein
   ids: KEGG R04400; BRENDA BR36946
51. (R)-reticuline + [reduced NADPH-hemoprotein reductase] + O2 = salutaridine + [oxidized NADPH-hemoprotein reductase] + 2 H2O
   enzyme: salutaridine synthase (EC 1.14.19.67)
   note: natural substrates, generic, protein
   ids: KEGG R04696; BRENDA BR36966
52. (S)-cheilanthifoline + [reduced NADPH-hemoprotein reductase] + O2 = (S)-stylopine + [oxidized NADPH-hemoprotein reductase] + 2 H2O
   enzyme: (S)-stylopine synthase (EC 1.14.19.64)
   note: natural substrates, generic, protein
   ids: KEGG R04690; BRENDA BR37080
53. (S)-scoulerine + [reduced NADPH-hemoprotein reductase] + O2 = (S)-cheilanthifoline + [oxidized NADPH-hemoprotein reductase] + 2 H2O
   enzyme: (S)-cheilanthifoline synthase (EC 1.14.19.65)
   note: natural substrates, generic, protein
   ids: KEGG R03834; BRENDA BR37081
54. (S)-reticuline + [reduced NADPH-hemoprotein reductase] + O2 = (S)-corytuberine + [oxidized NADPH-hemoprotein reductase] + 2 H2O
   enzyme: (S)-corytuberine synthase (EC 1.14.19.51)
   note: CYP80G2; natural substrates, generic, protein
   ids: KEGG R08790; BRENDA BR52042
55. (S)-reticuline + [reduced NADPH-hemoprotein reductase] + O2 = 1,2-dehydroreticuline + [oxidized NADPH-hemoprotein reductase] + 2 H2O
   enzyme: 1,2-dehydroreticuline synthase (EC 1.14.19.54)
   note: natural substrates, generic, protein
   ids: KEGG R03833; BRENDA BR52350
56. protopine + [reduced NADPH-hemoprotein reductase] + O2 = 6-hydroxyprotopine + [oxidized NADPH-hemoprotein reductase] + H2O
   enzyme: protopine 6-monooxygenase (EC 1.14.14.98)
   note: natural substrates, generic, protein
   ids: KEGG R04699; BRENDA BR652
57. dihydrosanguinarine + [reduced NADPH-hemoprotein reductase] + O2 = 10-hydroxydihydrosanguinarine + [oxidized NADPH-hemoprotein reductase] + H2O
   enzyme: dihydrosanguinarine 10-monooxygenase (EC 1.14.14.100)
   note: natural substrates, generic, protein
   ids: KEGG R04702; BRENDA BR653
58. dihydrochelirubine + [reduced NADPH-hemoprotein reductase] + O2 = 12-hydroxydihydrochelirubine + [oxidized NADPH-hemoprotein reductase] + H2O
   enzyme: dihydrochelirubine 12-monooxygenase (EC 1.14.14.101)
   note: natural substrates, generic, protein
   ids: KEGG R04708; BRENDA BR654
59. (S)-cis-N-methylstylopine + [reduced NADPH-hemoprotein reductase] + O2 = protopine + [oxidized NADPH-hemoprotein reductase] + H2O
   enzyme: methyltetrahydroprotoberberine 14-monooxygenase (EC 1.14.14.97)
   note: natural substrates, generic, protein
   ids: KEGG R04700; BRENDA BS186710
60. (S)-Coclaurine + (R)-N-Methylcoclaurine + [Reduced NADPH---hemoprotein reductase] + Oxygen <=> 2'-Norberbamunine + [Oxidized NADPH---hemoprotein reductase] + 2 H2O
   enzyme: berbamunine synthase (EC 1.14.19.66)
   note: natural substrates, generic, protein
   ids: KEGG R05210
61. 2 (R)-N-Methylcoclaurine + [Reduced NADPH---hemoprotein reductase] + Oxygen <=> Guattegaumerine + [Oxidized NADPH---hemoprotein reductase] + 2 H2O
   enzyme: berbamunine synthase (EC 1.14.19.66)
   note: natural substrates, generic, protein
   ids: KEGG R05215
62. (S)-N-Methylcoclaurine + (R)-N-Methylcoclaurine <=> Tubocurarine
   enzyme: no enzyme assigned
   note: radical coupling reaction   incomplete reaction; natural substrates
   ids: KEGG R08458
63. Isocorypalmine + 2 Oxygen <=> Columbamine + 2 Hydrogen peroxide
   enzyme: tetrahydroberberine oxidase (EC 1.3.3.8)
   note: natural substrates
   ids: KEGG R03722; MetaCyc RXN-8698
64. Tyramine + Oxygen + NADH + H+ <=> Dopamine + NAD+ + H2O
   enzyme:  (EC 1.14.13); tyrosinase (EC 1.14.18.1) [Homo sapiens TYR; Mus musculus Tyr]
   note: tyramine monooxygenase   Ref:1. Meth Enzymol 1987; 142: 165-169; natural substrates
   ids: KEGG R02383
65. 4'-O-Methylnorbelladine + [Reduced NADPH---hemoprotein reductase] + Oxygen <=> N-Demethylnarwedine + [Oxidized NADPH---hemoprotein reductase] + 2 H2O
   enzyme:  (EC 1.14.19)
   note: natural substrates, generic, protein
   ids: KEGG R08440
66. (S)-Autumnaline + NADPH + Oxygen + H+ <=> Isoandrocymbine + NADP+ + 2 H2O
   enzyme:  (EC 1.14.21)
   note: natural substrates
   ids: KEGG R08448
67. Protoemetine <=> Tubulosine
   enzyme: no enzyme assigned
   note: unclear reaction; natural substrates
   ids: KEGG R05894
68. Protoemetine + Tryptamine <=> Deoxytubulosine
   enzyme: no enzyme assigned
   note: unclear reaction; natural substrates
   ids: KEGG R05895
69. Protoemetine <=> Ankorine
   enzyme: no enzyme assigned
   note: unclear reaction; natural substrates
   ids: KEGG R05897
70. 4-Coumarate <=> 3,4-Dihydroxybenzaldehyde
   enzyme: no enzyme assigned
   note: multi-step reaction   incomplete reaction; natural substrates, multi-step reaction
   ids: KEGG R08435
71. (4aR,10bS)-Normaritidine <=> Crinine
   enzyme: no enzyme assigned
   note: unclear reaction   Amaryllidaceae alkaloid; natural substrates
   ids: KEGG R08439
72. Dopamine + 4-Hydroxydihydrocinnamaldehyde <=> (S)-Autumnaline
   enzyme: no enzyme assigned
   note: multi-step reaction   incomplete reaction; natural substrates, multi-step reaction
   ids: KEGG R08447
73. (S)-reticuline + O2 = (S)-scoulerine + H2O2
   enzyme: reticuline oxidase (EC 1.21.3.3)
   note: natural substrates
   ids: KEGG R03831; MetaCyc RETICULINE-OXIDASE-RXN; BRENDA BR36965
74. (S)-Reticuline <=> (S)-Isoboldine
   enzyme: no enzyme assigned
   note: oxidoreduction   incomplete reaction; natural substrates
   ids: KEGG R08460
75. dihydrochelirubine + O2 + H+ = chelirubine + H2O2
   enzyme: dihydrobenzophenanthridine oxidase (EC 1.5.3.12)
   note: natural substrates
   ids: KEGG R04706; MetaCyc RXN-9275; BRENDA BR48016
76. dihydromacarpine + O2 + H+ = macarpine + H2O2
   enzyme: dihydrobenzophenanthridine oxidase (EC 1.5.3.12)
   note: natural substrates
   ids: KEGG R04768; MetaCyc RXN-8183; BRENDA BR48017
77. 2 (S)-N-Methylcoclaurine <=> (+)-Tetrandrine
   enzyme: no enzyme assigned
   note: radical coupling reaction   incomplete reaction; natural substrates
   ids: KEGG R08459
78. 4'-O-Methylnorbelladine <=> Noroxopluviine
   enzyme: no enzyme assigned
   note: multi-step reaction   incomplete reaction; natural substrates, multi-step reaction
   ids: KEGG R08438
79. (S)-Coclaurine <=> (S)-6-O-Methylnorlaudanosoline
   enzyme: no enzyme assigned
   note: multi-step reaction   incomplete reaction; natural substrates, multi-step reaction
   ids: KEGG R08456
80. (S)-tetrahydropalmatine + O2 = palmatine + H2O2
   enzyme: reticuline oxidase (EC 1.21.3.3); tetrahydroberberine oxidase (EC 1.3.3.8)
   note: tetrahydropalmatine oxidase; natural substrates
   ids: KEGG R08795; MetaCyc RXN-8699; BRENDA BS442681
81. (R)-reticuline + NADP+ = 1,2-dehydroreticulinium + NADPH + H+
   enzyme: 1,2-dehydroreticulinium reductase (NADPH) (EC 1.5.1.27)
   note: natural substrates
   ids: KEGG R04695; MetaCyc 1.5.1.27-RXN; BRENDA BR1298
82. O-Methylandrocymbine <=> N-Formyldemecolcine
   enzyme: no enzyme assigned
   note: multi-step reaction   incomplete reaction; natural substrates, multi-step reaction
   ids: KEGG R08450
83. 4-hydroxyphenylacetaldehyde + dopamine = (S)-norcoclaurine + H2O
   enzyme: (S)-norcoclaurine synthase (EC 4.2.1.78)
   note: multi-step reaction; natural substrates, multi-step reaction
   ids: KEGG R04305; MetaCyc S-NORLAUDANOSOLINE-SYNTHASE-RXN; BRENDA BR455
84. Dopamine <=> Mescaline
   enzyme: no enzyme assigned
   note: multi-step reaction (hydroxylation and methyltransfer x3)   incomplete reaction; natural substrates, multi-step reaction
   ids: KEGG R08444
85. Dopamine <=> Anhalamine
   enzyme: no enzyme assigned
   note: multi-step reaction   incomplete reaction; natural substrates, multi-step reaction
   ids: KEGG R08445
86. Dopamine <=> Anhalonidine
   enzyme: no enzyme assigned
   note: multi-step reaction   incomplete reaction; natural substrates, multi-step reaction
   ids: KEGG R08513
87. Demethylisoalangiside <=> Isoalangiside
   enzyme: no enzyme assigned
   note: unclear reaction; natural substrates
   ids: KEGG R05890
88. Demethylalangiside <=> Alangiside
   enzyme: no enzyme assigned
   note: unclear reaction; natural substrates
   ids: KEGG R05888
89. Tyramine + 3,4-Dihydroxybenzaldehyde <=> Norcraugsodine + H2O
   enzyme: no enzyme assigned;  (EC 4.3.3)
   note: multi-step reaction; natural substrates, multi-step reaction
   ids: KEGG R08436; MetaCyc RXN-18120
90. 4-hydroxyphenylpyruvate = 4-hydroxyphenylacetaldehyde + CO2
   enzyme: branched-chain-2-oxoacid decarboxylase (EC 4.1.1.72) [Saccharomyces cerevisiae S288C ARO10, PDC1, PDC5, PDC6, THI3]; indolepyruvate decarboxylase (EC 4.1.1.74) [Saccharomyces cerevisiae S288C ARO10, PDC1, PDC5, PDC6]; 4-hydroxyphenylpyruvate decarboxylase (EC 4.1.1.80) [Saccharomyces cerevisiae S288C ARO10]
   note: natural substrates
   ids: KEGG R03341; MetaCyc 4.1.1.80-RXN; BRENDA BR40592
91. L-dopa = dopamine + CO2
   enzyme: histidine decarboxylase (EC 4.1.1.22) [Homo sapiens HDC; Mus musculus Hdc]; tyrosine decarboxylase (EC 4.1.1.25) [Arabidopsis thaliana TYRDC]; aromatic-L-amino-acid decarboxylase (EC 4.1.1.28) [Homo sapiens DDC; Mus musculus Ddc]; phenylalanine decarboxylase (EC 4.1.1.53)
   note: natural substrates
   ids: KEGG R02080; MetaCyc RXN66-221; SABIO-RK 2090; BRENDA BR287
92. neopinone = codeinone
   enzyme: no enzyme assigned; spontaneous reaction (EC 0.0.0.0)
   note: natural substrates
   ids: KEGG R05125; MetaCyc RXN-8150; BRENDA BR53336
93. morphine + NADP+ = morphinone + NADPH + H+
   enzyme: morphine 6-dehydrogenase (EC 1.1.1.218); codeinone reductase (NADPH) (EC 1.1.1.247)
   note: NAD+ (see R03591); natural substrates
   ids: KEGG R03592; MetaCyc MORPHINE-6-DEHYDROGENASE-RXN; SABIO-RK 3375; BRENDA BR29259
94. morphine + NAD+ = morphinone + NADH + H+
   enzyme: morphine 6-dehydrogenase (EC 1.1.1.218); 3alpha(17beta)-hydroxysteroid dehydrogenase (NAD+) (EC 1.1.1.239) [Homo sapiens AKR1C3, HSD17B2, HSD17B8, HSD17B6, HSD17B10; Mus musculus Hsd17b2, Hsd17b8, Hsd17b6, Hsd17b10]
   note: NADP+ (see R03592); natural substrates
   ids: KEGG R03591; MetaCyc MORPHINE-6-DEHYDROGENASE-RXN_WOP; SABIO-RK 3374; BRENDA BR29259_WOP
95. 6-Hydroxyprotopine <=> Dihydrosanguinarine + 2 H2O
   enzyme:  (EC SPONTANEOUS)
   note: spontaneous; natural substrates
   ids: KEGG R04701; MetaCyc RXN-8181
96. 2 columbamine + O2 = 2 berberine + 2 H2O
   enzyme: columbamine oxidase (EC 1.21.3.2)
   note: natural substrates
   ids: KEGG R00044; MetaCyc COLUMBAMINE-OXIDASE-RXN; BRENDA BR37078
97. N-Demethylnarwedine + NADPH <=> Norgalanthamine + NADP+
   enzyme:  (EC 1.1.1)
   note: natural substrates
   ids: KEGG R08442
98. Deoxytubulosine <=> Alangimarckine
   enzyme: no enzyme assigned
   note: unclear reaction; natural substrates
   ids: KEGG R05896
99. (S)-Autumnaline <=> Floramultine
   enzyme: no enzyme assigned
   note: oxidoreduction   incomplete reaction; natural substrates
   ids: KEGG R08454
100. N-Formyldemecolcine + H2O <=> Demecolcine + Formate
   enzyme:  (EC 3.5.1); no enzyme assigned
   note: natural substrates
   ids: KEGG R08451; MetaCyc RXN-13557
101. dihydrosanguinarine + O2 = sanguinarine + H2O2
   enzyme: tetrahydroberberine oxidase (EC 1.3.3.8); dihydrobenzophenanthridine oxidase (EC 1.5.3.12)
   note: Also catalyzes: dihydrochelirubine + O(2) = chelirubine + H(2)O(2).  Also catalyzes: dihydromacarpine + O(2) = macarpine + H(2)O(2).  Found in higher plants.  Produces oxidized forms of the benzophenanthridine alkaloids.; natural substrates
   ids: KEGG R04703; MetaCyc 1.5.3.12-RXN; BRENDA BR1308
102. Demecolcine <=> Deacetylcolchicine
   enzyme: no enzyme assigned
   note: incomplete reaction; natural substrates
   ids: KEGG R08452
Gene names in square brackets are Swiss-Prot proteins with that EC number.